ER stress and the activation of the three UPR pathways
A crucial role of endoplasmic reticulum stress in cellular responses during pulmonary arterial hypertension. Ting Pan, et al. Am J Transl Res. 2020;12(5):1481-1490. PMC7269988, F2

Schematic illustration of ER stress and the activation of the three UPR pathways. Under stressed conditions, the separation of BiP/GRP78 and UPR sensors activates the signal transduction pathways. PERK is activated to phosphorylate eIF2α at Ser51, and this process increases the ATF4 level. DDIT/CHOP is the target of ATF4 and can help to upregulate apoptosis genes and downregulate antiapoptosis genes. IRE1 cleaves a 26-nucleotide segment from XBP1 mRNA to produce a transcriptionally active XBP1 (XBP1s). XBP1 can accelerate protein folding and transport as well as degeneration, and IRE1 can also react directly with TRAF2, leading to activation of the apoptosis signaling pathway and inhibition of the antiapoptosis signaling pathway. ATF6 transits to the Golgi and is processed by the proteases S1P and S2P to become an activated fragment called PSOATF6. PSOATF6 moves into the nucleus and subsequently activates the expression of BiP, ER protein 57, and Grp 94. These proteins enhance the capacity to alleviate protein loading and maintain ER homeostasis through accelerating protein folding, transduction and degradation.

Automatic matches of the figure's words to Homo sapiens gene names (unchecked): ATF6, TRAF2, XBP1, EIF2A, ATF4
